SYT1 (synaptotagmin I)
Signalling relations curated in SPIKE. Organism: Homo sapiens.

- Interacts with: CACNB4 (Y2H) [PMID 17145710]; DVL1 [PMID 17212654]; STON2 (Y2H) [PMID 17145710]; ZDHHC17 (Y2H) [PMID 17145710]; GOLM1 (IP) [PMID 16169070]; CACNB3 (Y2H) [PMID 17145710]